MYLK3
Organism: Homo sapiens
Modification: phosphorylation
Protein name: Myosin light chain kinase 3

Substrates and sites (the sources may list a subunit or partner of the modifying enzyme):
1. MEF2C: Thr80 [PhosphoSite, SIGNOR; PMID 21556048]
2. MYL12A: Thr18 [REACH, Sparser, dbPTM; PMID 11815633, 23790394, 29046396, 17924679, 19690332]
3. MYL12B: Thr19 [HPRD, PhosphoSite, REACH, RLIMS-P, SIGNOR, Sparser, dbPTM; PMID 1178183, 12429016, 15096528, 24983477, 26334100, 27643564, 33234690, 11942626, 15946647]; Ser20 [HPRD, PhosphoSite, REACH, RLIMS-P, SIGNOR, Sparser, dbPTM; PMID 1178183, 15096528, 16460276, 22120626, 24983477, 26334100, 27643564, 27735862, 33234690, 11942626, 12429016, 15946647]
4. MYL9: Thr19 [HPRD, PhosphoSite, REACH, SIGNOR, Sparser, dbPTM, phosphoELM; PMID 19851336, 26334100, 27643564, 29567090, 11942626, 17287340, 18669648, 21457715]
5. TNNI3: Ser24 [PhosphoSite]